Organism: Homo sapiens

Regulation collected from pathway and interaction resources:
- ATR (Serine/threonine-protein kinase ATR) acts on [this gene product] [SPIKE; PMID 18077418]
- Signalling regulators without a cited paper, each acts on [this gene product]: CDK2 [HPRD, PhosphoSite, iPTMnet, phosphoELM]
- Signalling regulators without a cited paper, each inhibits [this gene product]: COL1A1, FN1, ITGB1, LAMA1 [Wang]; ITGA1 [Cui2007, Wang]
- Transcription factors without a cited paper, each regulates transcription of [this gene product]: E2F1 [PAZAR, RegNetwork, TRED, DoRothEA confidence A]
- Phosphorylation at Thr176 by CDK2 [HPRD, PhosphoSite, phosphoELM]
- Phosphorylation at Thr248 by CDK2 [HPRD, PhosphoSite]
- Phosphorylation at Ser251 by CDK2 [PhosphoSite]
- Binding partners, no direction known: LDOC1 [HuRI, IntAct; PMID 25416956, 32296183]; RELB [CancerCellMap, HINT, HPRD, NetPath, SPIKE, Wang; PMID 14743216, 20460684, 17145710]

Intercellular roles and location: intracellular
NetPath pathways: Tumor necrosis factor (TNF) alpha

Target: DPF2
Identifier: Q92785
Protein name: Zinc finger protein ubi-d4